1-tetradecanoyl-sn-glycerol 3-phosphate + H2O = 1-tetradecanoyl-sn-glycerol + phosphate
Rhea reaction RHEA:53592

Left side:
- 1-tetradecanoyl-sn-glycerol 3-phosphate [1-myristoyl-sn-glycerol 3-phosphate(2−)]: CHEBI:72683; formula C17H33O7P, charge -2; SMILES CCCCCCCCCCCCCC(=O)OC[C@@H](O)COP(=O)([O-])[O-]
- H2O [water]: CHEBI:15377; formula H2O, charge 0; SMILES O
Right side:
- 1-tetradecanoyl-sn-glycerol [1-myristoyl-sn-glycerol]: CHEBI:75536; formula C17H34O4, charge 0; SMILES CCCCCCCCCCCCCC(=O)OC[C@@H](O)CO
- phosphate [hydrogenphosphate]: CHEBI:43474; formula HO4P, charge -2; SMILES O=P([O-])([O-])O
Reaction SMILES (left to right): CCCCCCCCCCCCCC(=O)OC[C@@H](O)COP(=O)([O-])[O-].[H]O[H]>>CCCCCCCCCCCCCC(=O)OC[C@@H](O)CO.O=P([O-])([O-])O
Status: approved, chemically balanced.
Gene Ontology function: GO:0052642 lysophosphatidic acid phosphatase activity
Specific form of: a 1-acyl-sn-glycero-3-phosphate + H2O = a 1-acyl-sn-glycerol + phosphate (RHEA:33155)

Enzymes curated in Swiss-Prot (3 proteins, 3 organisms):
- Homo sapiens (Human): EPHX2, Bifunctional epoxide hydrolase 2 (P34913; physiological direction left-to-right; experimental; PMID:22387545)
- Mus musculus (Mouse): Ephx2, Bifunctional epoxide hydrolase 2 (P34914; physiological direction left-to-right; by similarity)
- Rattus norvegicus (Rat): Ephx2, Bifunctional epoxide hydrolase 2 (P80299; physiological direction left-to-right; by similarity)

Literature: PMID:22387545
